Complex: Adducin complex, alpha-beta variant
Organism: Homo sapiens
Complex Portal accession: CPX-2638
Also called: Adducin alpha/beta heterodimer
Assembly: Heterotetramer

Associated exclusively with the plasma membrane where it binds the spectrin-actin complex, rather than spectrin or actin alone. Acts as an assembly factor that recruits and promotes the formation of the spectrin-actin membrane skeleton, attracting additional spectrin to the assembly lattice, and bundling and capping the fast-growing barbed end of actin filaments to prevent the addition or loss of actin subunits alpha/beta assembles are restricted to the brain and hematopoietic tissues.

Properties: Each subunit is comprised of three regions: a NH2-terminal protease-resistant globular head region, a short connecting neck and a protease-sensitive tail region. Oligomerization probably occurs through the neck and possibly also head domains.

Gene Ontology: spectrin-associated cytoskeleton (GO:0014731); regulation of actin filament polymerization (GO:0030833)

Components:
1. ADD1 (Alpha-adducin, UniProt P35611), 2 copies
2. ADD2 (Beta-adducin, UniProt P35612), 2 copies

Reactome: R-HSA-420433
Evidence: biological system reconstruction evidence based on inference from background scientific knowledge used in manual assertion (ECO:0005547)
References: PMID 29862265